MAP3K3 (mitogen-activated protein kinase kinase kinase 3)
Signalling relations curated in SPIKE. Organism: Homo sapiens.

- Upstream: ATM regulates (effect not stated) MAP3K3 by phosphorylation [Matsuoka 2007, PMID 17525332]
- Downstream: MAP3K3 activates (+) IKBKB by phosphorylation [Yang 2001, PMID 11429546]
- Downstream: MAP3K3 activates (+) CHUK by phosphorylation [Zhao 1999, PMID 10085062]
- Downstream: MAP3K3 activates (+) MAP2K5 by phosphorylation [Sun 2001, PMID 11073940] [Chao 1999, PMID 10593883]
- Interacts with: GNAI3 (Y2H) [PMID 14743216, 17145710]; SPTBN1 (Y2H) [PMID 14743216, 17145710]; SPTAN1 (Y2H) [PMID 14743216, 17145710]; FLNA (Y2H) [PMID 14743216, 17145710]; ST13 (Y2H) [PMID 14743216, 17145710]; TMOD3 (Y2H) [PMID 14743216, 17145710]; MYO1B (Y2H) [PMID 14743216, 17145710]; SMARCC2 (Y2H) [PMID 14743216, 17145710]; C1QBP (Y2H) [PMID 14743216, 17145710]; HSPA9 (Y2H) [PMID 14743216, 17145710]; CCT2 (Y2H) [PMID 14743216, 17145710]; TCP1 (Y2H) [PMID 14743216, 17145710]; EEF1A2 (Y2H) [PMID 14743216, 17145710]; CAD (Y2H) [PMID 14743216, 17145710]; PPP1R12A (Y2H) [PMID 14743216, 17145710]; MYO6 (Y2H) [PMID 14743216, 17145710]; MYO1D (Y2H) [PMID 14743216, 17145710]; RPS27L (IP) [PMID 14743216]; MYL6 (Y2H) [PMID 14743216, 17145710]; MYO1A (Y2H) [PMID 14743216, 17145710]; MYLK2 (Y2H) [PMID 14743216, 17145710]; MYO1C (Y2H) [PMID 14743216, 17145710]; MYH9 (Y2H) [PMID 14743216, 17145710]; MYH10 (Y2H) [PMID 14743216, 17145710]; DDB1 (Y2H) [PMID 14743216, 17145710]
- Interacts with: MYL12A (IP) [PMID 14743216]; MPRIP [PMID 14743216]; HSPA1A (Y2H) [PMID 14743216, 17145710]; MAP3K5 [PMID 12912994]; MAP3K3 [PMID 14743216]; MAP3K3 [PMID 14743216]; CCT4 (Y2H) [PMID 14743216, 17145710]; TTK [PMID 14743216]; TUBA3C (Y2H) [PMID 14743216, 17145710]; PDRG1 (Y2H) [PMID 14743216, 17145710]; RUVBL2 (Y2H) [PMID 14743216, 17145710]; HHIP [PMID 14743216]; IQGAP1 (Y2H) [PMID 14743216, 17145710]; NUDC (Y2H) [PMID 14743216, 17145710]; CAPZB (Y2H) [PMID 14743216, 17145710]; TUBA1A [PMID 14743216]; SUGT1 (Y2H) [PMID 14743216, 17145710]; PFDN6 (Y2H) [PMID 14743216, 17145710]; TFG (Y2H) [PMID 14743216, 17145710]; TRAF7 (Y2H) [PMID 14743216, 17145710]; CORO1C (Y2H) [PMID 14743216, 17145710]; COPS5 (Y2H) [PMID 20936779]; RNF126 (Y2H) [PMID 14743216, 17145710]; TUBA1C (IP) [PMID 14743216]; AKAP8L (Y2H) [PMID 14743216, 17145710]
- Interacts with: ATP5PF [PMID 14743216]; CFL2 (Y2H) [PMID 14743216, 17145710]; H4C5 [PMID 14743216]; SCO2 (Y2H) [PMID 14743216, 17145710]; IARS1 (Y2H) [PMID 14743216, 17145710]; SNAP91 [PMID 14743216]; CAPZA1 (Y2H) [PMID 14743216, 17145710]; HNRNPH1 (Y2H) [PMID 14743216, 17145710]; DNAJB1 (Y2H) [PMID 14743216, 17145710]; CALM3 (IP) [PMID 14743216]; CCT3 (Y2H) [PMID 14743216, 17145710]; MATR3 (Y2H) [PMID 14743216, 17145710]; CCT8 (Y2H) [PMID 14743216, 17145710]; TUBB [PMID 14743216]; RPL23 (Y2H) [PMID 14743216, 17145710]; BAG2 (Y2H) [PMID 14743216, 17145710]; SPAG9 (IP) [PMID 16189514]; CNOT9 (Y2H) [PMID 14743216, 17145710]; H4C15 (IP) [PMID 14743216]; DNAJA3 (Y2H) [PMID 14743216, 17145710]; SENP6 [PMID 14743216]; SCRIB (Y2H) [PMID 14743216, 17145710]; TUBB3 (Y2H) [PMID 14743216, 17145710]; TUBB4A [PMID 14743216]; BRINP1 [PMID 14743216]
- Interacts with: SLC25A6 (Y2H) [PMID 14743216, 17145710]; SLC25A5 (Y2H) [PMID 14743216, 17145710]; DNAJC7 (Y2H) [PMID 14743216, 17145710]; IKBKG (Y2H) [PMID 14743216, 17145710]; GAPDH (Y2H) [PMID 14743216, 17145710]; FAS [PMID 14743216]; ACTG1 [PMID 14743216]; BAG5 (Y2H) [PMID 14743216, 17145710]; HSPA1L (Y2H) [PMID 14743216, 17145710]; SCIN (Y2H) [PMID 14743216, 17145710]; LGALS7 (Y2H) [PMID 14743216, 17145710]; TIMM50 [PMID 14743216]; STUB1 [PMID 14743216]; PCYT1A [PMID 14743216]; CCT6A (Y2H) [PMID 14743216, 17145710]; DBN1 (Y2H) [PMID 14743216, 17145710]; PFDN2 (Y2H) [PMID 14743216, 17145710]; PFDN1 (Y2H) [PMID 14743216, 17145710]; PFDN4 (Y2H) [PMID 14743216, 17145710]; PFDN5 (Y2H) [PMID 14743216, 17145710]; PFKL (IP) [PMID 14743216]; ATP5F1A (Y2H) [PMID 14743216, 17145710]; PRKDC (Y2H) [PMID 14743216, 17145710]; PPP1CC (Y2H) [PMID 14743216, 17145710]; PPP1CA (Y2H) [PMID 14743216, 17145710]
- Interacts with: PPP2R1B (Y2H) [PMID 14743216, 17145710]; PPP2R1A (Y2H) [PMID 14743216, 17145710]; H4C9 (Y2H) [PMID 17145710]; HSPA5 (Y2H) [PMID 14743216, 17145710]; EPPK1 (Y2H) [PMID 14743216, 17145710]; PLOD1 (Y2H) [PMID 14743216, 17145710]; FASN (Y2H) [PMID 14743216, 17145710]; IQGAP2 (Y2H) [PMID 14743216, 17145710]; HSPA6 (Y2H) [PMID 14743216, 17145710]; TUBB2B (Y2H) [PMID 14743216, 17145710]; GNAI2 (Y2H) [PMID 14743216, 17145710]; BRCA1 (IP) [PMID 16713569]; PYGM (Y2H) [PMID 14743216, 17145710]; RAI14 [PMID 14743216]; PHGDH (Y2H) [PMID 14743216, 17145710]; CHUK (Y2H) [PMID 14743216, 17145710]; NUFIP2 [PMID 14743216]; HSP90AB1 (Y2H) [PMID 14743216, 17145710]; CPVL (Y2H) [PMID 14743216, 17145710]; UACA (Y2H) [PMID 14743216, 17145710]; ITGA9 [PMID 14743216]; CCT5 (Y2H) [PMID 14743216, 17145710]; ST13P4 (Y2H) [PMID 14743216, 17145710]; HSP90AA1 (Y2H) [PMID 14743216, 17145710]; PIH1D1 (Y2H) [PMID 14743216, 17145710]
- Interacts with: ALK (Y2H) [PMID 14743216, 17145710]; HSPA2 (Y2H) [PMID 14743216, 17145710]; CLTC (Y2H) [PMID 14743216, 17145710]; ACTN4 (Y2H) [PMID 14743216, 17145710]; AIFM1 (Y2H) [PMID 14743216, 17145710]; LYN (Y2H) [PMID 14743216, 17145710]; SEC16A (Y2H) [PMID 14743216, 17145710]; RPAP3 (IP) [PMID 14743216]; YWHAQ (Y2H) [PMID 14743216, 17145710]; GNB2 (Y2H) [PMID 14743216, 17145710]; YWHAB (Y2H) [PMID 14743216, 17145710]; YWHAG (Y2H) [PMID 14743216, 17145710]; YWHAE (IP) [PMID 14743216, 16189514]; YWHAZ (Y2H) [PMID 14743216, 17145710]; YWHAH (Y2H) [PMID 14743216, 17145710]; ZBTB16 (IP) [PMID 16169070]; CCAR2 (Y2H) [PMID 14743216, 17145710]; XPOT (Y2H) [PMID 14743216, 17145710]; ACTB (Y2H) [PMID 17145710]; DNAJB4 (Y2H) [PMID 14743216, 17145710]; HSPA8 (Y2H) [PMID 14743216, 17145710]; CDC37 (Y2H) [PMID 14743216, 17145710]; IKBKB (Y2H) [PMID 14743216, 17145710]; VBP1 (Y2H) [PMID 14743216, 17145710]; UBC (Y2H) [PMID 14743216, 17145710]
- Interacts with: UBA52 (Y2H) [PMID 14743216, 17145710]; VWF (Y2H) [PMID 20936779]; VCP (Y2H) [PMID 14743216, 17145710]; VIM (Y2H) [PMID 14743216, 17145710]; GNB1 (Y2H) [PMID 14743216, 17145710]; TUBB6 (Y2H) [PMID 14743216, 17145710]; MARK2 [PMID 14743216]; MARS1 (Y2H) [PMID 14743216, 17145710]; MCC (Y2H) [PMID 14743216, 17145710]; RPS27A [PMID 14743216]; RPS27 (Y2H) [PMID 14743216, 17145710]; RPS16 (Y2H) [PMID 14743216, 17145710]; URI1 (Y2H) [PMID 14743216, 17145710]; HAX1 (Y2H) [PMID 14743216, 17145710]; HSPA4 (Y2H) [PMID 14743216, 17145710]; LIMA1 (Y2H) [PMID 14743216, 17145710]; S100A7 (Y2H) [PMID 14743216, 17145710]; S100A8 (Y2H) [PMID 14743216, 17145710]; MAP3K2 (Y2H) [PMID 14743216, 17145710]; DNAJA1 (Y2H) [PMID 14743216, 17145710]; UBL4A (Y2H) [PMID 14743216, 17145710]; DLG1 (Y2H) [PMID 14743216, 17145710]; LONP1 (Y2H) [PMID 17145710]; CCT7 (Y2H) [PMID 14743216, 17145710]; MAP2K5 (IP) [PMID 14743216, 16189514]
- Interacts with: UXT (Y2H) [PMID 14743216, 17145710]; RUVBL1 (Y2H) [PMID 14743216, 17145710]; RIPK1 [PMID 14585994]; VHLL [PMID 14743216]